Curated chemical-gene interactions, Comparative Toxicogenomics Database
Organism: Bos taurus

Interactions in context:
- [the compound binds to TEMPO] inhibits the reaction [MPO protein results in increased chemical synthesis of Hypochlorous Acid] (PMID 34085520)
- [the compound binds to TEMPO] inhibits the reaction [MPO protein results in increased degradation of Hydrogen Peroxide] (PMID 34085520)

Effects on cell and tissue processes:
- [the compound binds to TEMPO] inhibits the reaction [[MPO protein results in increased chemical synthesis of Hypochlorous Acid] which results in increased protein oxidation], in Aorta, Endothelial Cells, Cells, Cultured (PMID 34085520)
- [the compound binds to TEMPO] inhibits the reaction [MPO protein results in increased reactive nitrogen species metabolic process], in Aorta, Endothelial Cells, Cells, Cultured (PMID 34085520)
- [the compound binds to TEMPO] inhibits the reaction [[MPO protein results in increased reactive nitrogen species metabolic process] which results in increased abundance of 3-nitrotyrosine], in Aorta, Endothelial Cells, Cells, Cultured (PMID 34085520)

Compound: ethylenediamine (MeSH C031234)
